Urethane
KEGG compound C01537
Also called: Ethyl carbamate

## Properties
- Formula: C3H7NO2
- Exact mass: 89.0477
- Mol weight: 89.09

## Reactions
- Urethane + H2O <=> Ethanol + CO2 + Ammonia (R02359, EC 3.5.1.75)

## Cross-references
- CAS: 51-79-6
- PubChem: 4698
- ChEBI: 17967
- J-GLOBAL: J2.306J
